Relations of Homo sapiens BCAN in Comparative Toxicogenomics Database, through Pathway Commons
Pathway Commons computed the links between genes from records about chemicals. Many just mean that two genes share a chemical or a treatment in the cited papers.

BCAN has its expression controlled by NOG [PMID 27188386].
BCAN is affected by 17beta-estradiol [PMID 31614463]; 5-aza-2'-deoxycytidine [PMID 23300844]; Copper [PMID 20971185]; FR900359 [PMID 37730182]; Resveratrol [PMID 23557933]; acrylamide [PMID 32763439]; arsenite(3-) [PMID 23974009]; benzo[a]pyrene [PMID 26238291, 27901495]; benzo[a]pyrene diol epoxide I [PMID 26238291]; bisphenol A [PMID 31601247]; cisplatin [PMID 23300844]; crocidolite asbestos [PMID 18687144]; dorsomorphin [PMID 27188386]; fulvestrant [PMID 31601247]; lead(0) [PMID 28903495]; methylmercury chloride [PMID 34089799]; p-chloromercuribenzoic acid [PMID 27188386]; phenylmercury acetate [PMID 27188386]; sodium arsenite [PMID 34032870]; sunitinib [PMID 31533062]; titanium dioxide [PMID 19695317]; urethane [PMID 28818685]; valproic acid [PMID 23179753, 28001369].